Kinetic measurements of one enzymatic reaction
Escherichia coli: all-trans-octaprenyl-diphosphate synthase (EC 2.5.1.90), ispB (P0AD57). Source: Roles of amino acids in the Escherichia coli octaprenyl diphosphate synthase active site probed by structure-guided site-directed mutagenesis (PMID 22471615).
  - forward direction; rate law Michaelis-Menten; recombinant; pH 7.5, 25 °C; kcat 2 ± 0.1 s^-1, concentration(Isopentenyl diphosphate) 5e-05 M, Km(trans,trans-Farnesyl diphosphate) 1.5e-06 ± 4e-07 M, concentration(unknown compound) 1e-07 M
  - forward direction; rate law Michaelis-Menten; recombinant; pH 7.5, 25 °C; concentration(unknown compound) 1e-07 M, concentration(trans,trans-Farnesyl diphosphate) 5e-06 M, Km(Isopentenyl diphosphate) 4e-06 ± 3e-07 M, kcat 2 ± 0.1 s^-1
  - forward direction

Reaction: 5 Isopentenyl diphosphate + trans,trans-Farnesyl diphosphate <-> 5 Diphosphate + all-trans-Octaprenyl diphosphate (SABIO-RK)
Pathways: Biosynthesis of secondary metabolites; Terpenoid backbone biosynthesis
KEGG Reaction: R09248